# The Sqaramide Derivative Porter (SDP) Family (TC 2.B.107)

Transporter Classification Database family. Class 2: Electrochemical Potential-driven Transporters; subclass 2.B: Nonribosomally synthesized porters.

The Sqaramide Derivative Porter (SDP) Family Thiosquaramide derivatives 21a–d that have pKa values in the range of ∼5.3–8.0 reported by the Jolliffe and Gale group transport chloride ions at pH 4 (see fig below) (Busschaert et al. 2014). Thiosquaramides are not planar structures like oxosquaramides, and they show a twist between the aromatic ring and the cyclobutene ring with torsional angles of 26–32° and 32–42° for 21a·DMSO and 21d·DMSO, respectively. The twisted conformation prevents the additional hydrogen bonding of aromatic C–H units. The acidity and lipophilicity of thiourea –NH are higher than those of –NH of urea, making them better anion transporters than squaramides. Anion transport studies showed that 21a and 21b are chloride carriers and are more efficient than 21c and 21d. Their activities are markedly increased at pH 4.0. The decrease in activity at pH 7.2 is due to partial deprotonation of the molecules (Fig. 22b). Mechanistic studies show that Cl− is mainly transported via a Cl−/NO3− antiport mechanism, but it can be switched to H+/Cl− symport by applying a suitable pH gradient across the lipid bilayer. Similarly, for oxothiosquaramide 22 with a pKa of 6.6, chloride efflux is increased when the pH is switched from 7.2 to 4.0.28 Wang et al. 2021 demonstrated the effect of various functional groups on the pH-dependent ion transport of squaramido-tethered bis-benzimidazole (see figure below). Ion transport studies at pH 7.0 show that 28 is the most efficient transporter in the series. The effect of pH on chloride transport was studied using a chloride-selective electrode. The highest pH switch was observed for transporters 31 and 30 (∼32 and ∼17 fold increase, respectively). Interestingly, 25 with an electron-releasing substituent also showed higher activity (∼9 fold) at pH 4.0. The observed changes corroborate the electron-withdrawing/releasing ability of the substituents. Derivative 36 exhibited a negligible rate of anion transport, indicating that both arms need to be functionalized for ion transport.